guanine and guanosine salvage I

Organism: Homo sapiens
Source: HumanCyc (Pathway Commons 12) PWY-6620

Steps in order:

Step 1: guanosine + phosphate ↔ alpha-D-ribose-1-phosphate + guanine
This enzyme catalyzes cleavage of the glycosidic bond of purine ribonucleosides (and also of purine deoxyribonucleosides) in the presence of phosphate which acts as a second substrate, producing the purine base and alpha-D-ribose-1-phosphate. This phosphorolysis is reversible with the natural substrates of the enzyme (reviewed in (PMID 11337031)). Unlike the prokaryotic enzyme, adenosine is not a natural substrate for mammalian purine nucleoside phosphorylase (in (PMID 12180982)). xanthosine has been shown to be a substrate for phosphorolysis by mammalian purine nucleoside phosphorylase, but it had a higher Km than guanosine at the pHs tested (PMID 12180982) and reviewed in (PMID 15218545).
Reaction: guanosine + phosphate <=> guanine + alpha-D-ribose-1-phosphate
Takes place in: cytosol
Catalysed by: PNP (EC 2.4.2.1)
Where:
  PNP = complex of 2 purine nucleoside phosphorylase subunit (PNP)
PMID: 114517
Followed by: step 2

Step 2: guanine + 5-phospho-alpha-D-ribose 1-diphosphate → GMP + diphosphate
Please see the summary below for hypoxanthine as substrate.
Reaction: guanine + 5-phospho-alpha-D-ribose 1-diphosphate => diphosphate + GMP
Takes place in: cytosol
Catalysed by: HGPRT with cofactor Mg2+ | HGPRT (HPRT1) [cytoplasm] (EC 2.4.2.8)
Where:
  HGPRT = complex of 4 HGPRT (HPRT1)
PMID: 9132023

Genes (2): HPRT1, PNP